Sergef (MGI:MGI:1351630)
GO-CAM causal activity model. Organism: Mus musculus.

Annotated activities:
- Sergef acts causally upstream of or within biological_process [GO_REF:0000015]
- Sergef has no recorded molecular function [GO_REF:0000015]
Other statements:
- Sergef (part of cellular_component) [GO_REF:0000015]